# GRP17, glycine rich protein 17 (Arabidopsis thaliana)

Lipid-related gene in the LIPID MAPS Proteome Database (LMP010704). Gene ID 830646. UniProt Q9LY09.

Synonyms: ARABIDOPSIS THALIANA GLYCINE RICH PROTEIN 17; ARABIDOPSIS THALIANA GLYCINE RICH PROTEIN 7; ATGRP-7; ATGRP17; glycine rich protein 17; GRP17; T2I1.240; T2I1_240
Alternate names: glycine rich protein 17
Disruption Phenotype: Delayed pollen hydration and impaired competitive ability due to a failure to interact with the stigma. {ECO:0000269 PubMed:10655594, ECO:0000269 PubMed:20033440}.
Function: Lipid-binding oleosin pollen coat protein required to mediate pollen recognition by stigma cells and subsequent pollen hydration. {ECO:0000269 PubMed:10655594, ECO:0000269 PubMed:20033440}.
Similarity: Belongs to the oleosin family. {ECO:0000305}.
Subcellular Location: Secreted, extracellular space, extracellular matrix, pollen coat. Lipid droplet {ECO:0000250}. Membrane; Multi- pass membrane protein. Note=Surface of oil bodies. Oleosins exist at a monolayer lipid/water interface (By similarity). {ECO:0000250}.
Tissue Specificity: Flower specific, especially in pollen (at protein level). {ECO:0000269 PubMed:10655594, ECO:0000269 PubMed:11431566, ECO:0000269 PubMed:8220457}.
GO function: lipid binding (ISS)
GO process: pollen hydration (IMP); recognition of pollen (IMP)
GO component: extracellular matrix (IDA); integral component of membrane (IEA); monolayer-surrounded lipid storage body (IEA); pollen coat (IDA); proteinaceous extracellular matrix (IEA)
Domains: Oleosin